MetaCyc pathway: glycolysis I (from glucose 6-phosphate)

15 reactions in ModelSEED biochemistry, ordered through shared intermediates.

1. rxn00459 | 2-phospho-D-glycerate hydro-lyase (phosphoenolpyruvate-forming) | 2-Phospho-D-glycerate <=> H2O + Phosphoenolpyruvate | EC 4.2.1.11; dG'0 -0.8 +/- 0.3 kcal/mol (openTECR)
2. rxn00147 | ATP:pyruvate,water phosphotransferase | H2O + ATP + Pyruvate <=> Phosphate + AMP + Phosphoenolpyruvate + 2 H+ | EC 2.7.9.2; dG'0 -2.5 +/- 0.0 kcal/mol (openTECR)
3. rxn00148 | ATP:pyruvate 2-O-phosphotransferase | ATP + Pyruvate <=> ADP + Phosphoenolpyruvate + H+ | EC 2.7.1.40; dG'0 4.7 +/- 1.1 kcal/mol (openTECR)
4. rxn01106 | 2-Phospho-D-glycerate 2,3-phosphomutase | 2-Phospho-D-glycerate <=> 3-Phosphoglycerate | EC 5.4.2.1, 5.4.2.11, 5.4.2.12; dG'0 -1.4 +/- 0.2 kcal/mol (openTECR)
5. rxn01100 | ATP:3-phospho-D-glycerate 1-phosphotransferase | ATP + 3-Phosphoglycerate <=> ADP + 1,3-Bisphospho-D-glycerate | EC 2.7.2.3; dG'0 4.9 +/- 0.3 kcal/mol (openTECR)
6. rxn00781 | D-glyceraldehyde-3-phosphate:NAD+ oxidoreductase (phosphorylating) | NAD + Phosphate + Glyceraldehyde3-phosphate <=> NADH + H+ + 1,3-Bisphospho-D-glycerate | EC 1.2.1.12, 1.2.1.59; dG'0 0.5 +/- 0.6 kcal/mol (openTECR)
7. rxn02380 | beta-D-Glucose 6-phosphate ketol-isomerase | beta-D-Glucose 6-phosphate <=> D-fructose-6-phosphate | EC 5.3.1.9; dG'0 0.7 +/- 0.3 kcal/mol (openTECR)
8. rxn20522 | glucose-6-phosphate isomerase | beta-D-Glucose 6-phosphate <=> beta-D-Fructose 6-phosphate | EC 5.3.1.9; dG'0 0.7 +/- 0.3 kcal/mol (openTECR)
9. rxn15493 | ATP:D-fructose-6-phosphate 1-phosphotransferase | ATP + beta-D-Fructose 6-phosphate <=> ADP + H+ + beta-D-Fructose 1,6-bisphosphate | EC 2.7.1.11; dG'0 -4.7 +/- 0.7 kcal/mol (openTECR)
10. rxn15116 | beta-D-fructose-1,6-bisphosphate D-glyceraldehyde-3-phosphate-lyase (glycerone-phosphate-forming) | beta-D-Fructose 1,6-bisphosphate <=> Glycerone-phosphate + Glyceraldehyde3-phosphate | EC 4.1.2.13; dG'0 5.6 +/- 0.5 kcal/mol (openTECR)
11. rxn00747 | D-glyceraldehyde-3-phosphate aldose-ketose-isomerase | Glyceraldehyde3-phosphate <=> Glycerone-phosphate | EC 5.3.1.1; dG'0 -1.9 +/- 0.1 kcal/mol (openTECR)
12. rxn33838 | Glucose 6 Phosphate Isomerase | D-glucose-6-phosphate <=> beta-D-Fructose 6-phosphate | EC 5.3.1.9; dG'0 0.7 +/- 0.3 kcal/mol (openTECR)
13. rxn15494 | beta-D-Fructose 1,6-bisphosphate 1-phosphohydrolase | H2O + beta-D-Fructose 1,6-bisphosphate <=> Phosphate + beta-D-Fructose 6-phosphate | EC 3.1.3.11; dG'0 -2.7 +/- 1.1 kcal/mol (openTECR)
14. rxn41481 | unnamed reaction | Phosphate + AMP + 2 H+ => H2O + ATP + Pyruvate | EC 2.7.9.2; dG'0 -286.3 +/- 1.5 kcal/mol (dGPredictor)
15. rxn47178 | unnamed reaction | ADP + H+ => ATP + Pyruvate | dG'0 -293.0 +/- 1.5 kcal/mol (dGPredictor)

Classes: Sucrose Degradation; Fermentation to Lactate; Pyruvate Fermentation to Ehanol; Fermentation to Acetate; Fermentation of Pyruvate; Fermentation to Short-Chain Fatty Acids; Fermentation to Alcohols; ; Sugar Degradation; Carboxylate Degradation; Carbohydrate Degradation; Generation of Precursor Metabolite and Energy; Degradation/Utilization/Assimilation

Contained in: superpathway of glycolysis and the Entner-Doudoroff pathway; Glycolysis; superpathway of anaerobic sucrose degradation; superpathway of glycolysis, pyruvate dehydrogenase, TCA, and glyoxylate bypass

Contains: D-sorbitol biosynthesis I; glycolysis II (from fructose 6-phosphate)